Organism: Symbiobacterium thermophilum (strain DSM 24528 / JCM 14929 / IAM 14863 / T)

Sub-pathway: S-adenosyl-L-methionine from L-methionine
Step 1 of 1: S-adenosylmethionine synthase, gene metK (STH118), UniProt Q67T90, EC 2.5.1.6
  L-methionine + ATP + H2O = S-adenosyl-L-methionine + phosphate + diphosphate [RHEA:21080]
  Cofactors: Mg(2+), K(+)
  Location: Cytoplasm
  Function: Catalyzes the formation of S-adenosylmethionine (AdoMet) from methionine and ATP. The overall synthetic reaction is composed of two sequential steps, AdoMet formation and the subsequent tripolyphosphate hydrolysis which occurs prior to release of AdoMet from the enzyme.
  Evidence for the pathway: by sequence model

Pathway: S-adenosyl-L-methionine biosynthesis (amino-acid biosynthesis) in Symbiobacterium thermophilum (strain DSM 24528 / JCM 14929 / IAM 14863 / T).
